SynGO synapse annotation of Cnnm2
Organism: Mus musculus
Type: Gene Ontology causal activity model
Rationale: Cultured hippocampal neurons were immunostained for endogenous Cnnm2, pre-synaptic marker protein synaptophysin (SYP) and postsynaptic marker PSD95 (DLG4). Confocal microscopy confirmed synaptic localization for Cnnm2 by partial co-localization with both marker proteins. The data does not support a more specific annotation to either pre- or post-synaptic compartments. --- The experimental data annotated here will be included in an upcoming manuscript (by the SynGO consortium) that describes the SynGO 1.2 update, when a PMID is available this annotation will be updated with the respective reference.. Experimental description: Microscopy experiments were performed in cultured hippocampal mouse neurons. antibody: ThermoFisher, PA5-102013, Rabbit, poly

Annotated activities:
1. activity of Cnnm2 [PMID 31171447]
   occurs in: synapse (part of glutamatergic synapse (part of cerebral cortex)) [PMID 31171447]

Gene products: Cnnm2